# Kinetensin
KEGG compound C15872

Properties
Sequence: Ile Ala Arg Arg His Pro Tyr Phe Leu
Type: Peptide

Cross-references
PubChem: 47205192
ChEBI: 80144
NIKKAJI: J553.108J
